MNXR152288: dolichyl-phosphate beta-glucosyltransferase

Reaction: UDP (MNXM1102128) + Dolichyl beta-D-glucosyl phosphate, human uterine homolog (MNXM1103973) = Dolichol phosphate, human uterine homolog (MNXM1107956) + UDP-alpha-D-glucose (MNXM1364019) + H(+) (MNXM1)
Mass and charge balanced.
Compounds:
- UDP (MNXM1102128; chebi:58223), C9H11N2O12P2, charge -3, SMILES O=C1C=CN([C@@H]2O[C@H](COP(=O)([O-])OP(=O)([O-])[O-])[C@@H](O)[C@H]2O)C(=O)N1
- Dolichyl beta-D-glucosyl phosphate, human uterine homolog (MNXM1103973; biggM:dolglcp_U), C31H55O9P, charge 0, SMILES CC(C)=CCC/C(C)=C/CC/C(C)=C/CC/C(C)=C\CCC(C)CCOP(=O)(O)O[C@@H]1O[C@H](CO)[C@@H](O)[C@H](O)[C@H]1O
- Dolichol phosphate, human uterine homolog (MNXM1107956; biggM:dolp_U), C25H43O4P, charge -2, SMILES CC(C)=CCC/C(C)=C/CC/C(C)=C/CC/C(C)=C\CCC(C)CCOP(=O)([O-])[O-]
- UDP-alpha-D-glucose (MNXM1364019; chebi:58885), C15H22N2O17P2, charge -2, SMILES O=C1C=CN([C@@H]2O[C@H](COP(=O)([O-])OP(=O)([O-])O[C@H]3O[C@H](CO)[C@@H](O)[C@H](O)[C@H]3O)[C@@H](O)[C@H]2O)C(=O)N1
- H(+) (MNXM1; mnx:PROTON), H, charge 1, SMILES [H+]
EC numbers: 2.4.1.117 (dolichyl-phosphate beta-glucosyltransferase)

The same reaction in each source database:
- SABIO-RK 1297: UDPglucose + Dolichyl phosphate = UDP + Dolichyl beta-D-glucosyl phosphate
